# tRNA(adenine34) deaminase
EC 3.5.4.33
Class: Hydrolases > Acting on carbon-nitrogen bonds, other than peptide bonds > In cyclic amidines
Systematic name: tRNA(adenine34) aminohydrolase
Also called: tRNA:A34 deaminase; tadA protein; ADAT2-ADAT3 complex; TADA; tRNA adenosine deaminase arginine; AtTadA; tadA/ecADAT2; tRNA A:34 deaminase

Reaction
* adenine34 in tRNA + H2O = hypoxanthine34 in tRNA + NH3

Reactions in KEGG
* tRNA adenine + H2O <=> tRNA hypoxanthine + Ammonia (R10223)

Substrates
* adenine34 in tRNA; H2O

Products
* hypoxanthine34 in tRNA; NH3

Comment
* The enzyme is involved in editing of tRNA. The active site contains Zn2+ [1].

Orthologs
* tRNA(adenine34) deaminase (tadA, K11991): Arabidopsis TADA; E. coli tadA

History
* EC 3.5.4.33 created 2013

References
* Spears JL et al. A single zinc ion is sufficient for an active Trypanosoma brucei tRNA editing deaminase. J Biol Chem 286:20366-74 (2011) PMID:21507956
* Delannoy E et al. Arabidopsis tRNA adenosine deaminase arginine edits the wobble nucleotide of chloroplast tRNAArg(ACG) and is essential for efficient chloroplast translation. Plant Cell 21:2058-71 (2009) PMID:19602623
* Kuratani M et al. Crystal structure of tRNA adenosine deaminase (TadA) from Aquifex aeolicus. J Biol Chem 280:16002-8 (2005) PMID:15677468
* Wolf J et al. tadA, an essential tRNA-specific adenosine deaminase from Escherichia coli. EMBO J 21:3841-51 (2002) PMID:12110595
* Lee WH et al. Crystal structure of the tRNA-specific adenosine deaminase from Streptococcus pyogenes. Proteins 68:1016-9 (2007) PMID:17554781
* Ragone FL et al. The C-terminal end of the Trypanosoma brucei editing deaminase plays a critical role in tRNA binding. RNA 17:1296-306 (2011) PMID:21602302
